# LTD4 (made or released through GGT1+GGT5)
Organism: Homo sapiens

Receptors in cell-cell communication lists:
1. CYSLTR1 (Cysteinyl leukotriene receptor 1): listed by CellChatDB v2; CysLTs signalling; non-protein signaling; PMID 33753496
2. CYSLTR2 (Cysteinyl leukotriene receptor 2): listed by CellChatDB v2; CysLTs signalling; non-protein signaling; PMID 33753496